Network Pharmacology and Experimental Verification Revealed the Mechanism of Yiqi Jianpi Recipe on Chronic Obstructive Pulmonary Disease
Network Pharmacology and Experimental Verification Revealed the Mechanism of Yiqi Jianpi Recipe on Chronic Obstructive Pulmonary Disease. Ke Chen, et al. Evid Based Complement Alternat Med. 2022;2022:8823231. PMC9473879, F9

KEGG network (top-20 KEGG pathways and enriched genes). Peripheral red represents the KEGG pathway, and the middle orange represents core genes. The more significant the enrichment, the larger the shape.

Candidate Homo sapiens genes, from OCR of the figure and alias matching: STAT3, JUN, EGFR, FOS, H1-0
Candidate Mus musculus genes, from OCR of the figure and alias matching: hs, Stat3, Jun, Egfr, Fos, H10
